Possible Homo sapiens genes, matched automatically to the figure's text: SOCS1, VDR, MAP6

Caption: Schematic representation of the inadequate VDR signaling in primary biliary cholangitis (PBC). Vitamin D–VDR signaling limits the inflammatory response by targeting the miR-155-SOCS1 pathway. We postulate that, as a result of the reduction of VDR expression, the negative feedback inhibition loop is not maintained and inflammatory response is sustained in PBC. This is caused by miR-155 up-regulation leading to excessive suppression of SOCS1. Red arrows depict the changes observed in liver tissue of patients with PBC.
Paper: Decreased Expression of Vitamin D Receptor Affects an Immune Response in Primary Biliary Cholangitis via the VDR-miRNA155-SOCS1 Pathway. Agnieszka Kempinska-Podhorodecka, et al. Int J Mol Sci. 2017 Feb;18(2):289. PMC5343825, F7
Pathway figure: Schematic representation of the inadequate VDR signaling in primary biliary cholangitis (PBC)
